Curated chemical-gene interactions, Comparative Toxicogenomics Database
Organism: Homo sapiens

Interactions in context:
- NUDT10 protein results in increased metabolism of the compound (PMID 12121577)
- NUDT2 protein results in increased hydrolysis of the compound (PMID 20533549)

Compound: diadenosine tetraphosphate (MeSH C020733)
